Organism: Homo sapiens

Complexes listed under this subunit:
[this subunit], GAB1 [PDB; PDB:4qsy]
CD28, [this subunit] [PDB; PDB:7ppn]
PTPN6, [this subunit] [KEGG-MEDICUS]
MPZL1, [this subunit] [PDB; PDB:9mq5]
[this subunit], TXNIP x2 [PDB; PDB:5df6]
FN1, [this subunit] [PDB; PDB:4je4, PDB:4jeg]
IRS1, [this subunit] [PDB; PDB:7ppl, PDB:7ppm]
[this subunit] x2, PDCD1 x2 [PDB; PDB:6r5g, PDB:6roz, PDB:6roy]
HOOK1-SHP2 complex: [this subunit], HOOK1 [CORUM; PMID 25331952]
Frs2-Shp2 complex, FGF stimulated: PTPN6, [this subunit], FRS2 [Compleat; PMID 9632781]
Shp2-Sos complex, FGF stimulated: PTPN6, [this subunit], SOS1, SOS2 [Compleat; PMID 9632781]
PDGFRA-SHP-2 complex, PDGF stimulated: PDGFRA, [this subunit] [CORUM, Compleat; PMID 8943348]
LMO4-gp130 complex: SOCS3, JAK1, IL6ST, LMO4, [this subunit] [CORUM, Compleat; PMID 15677447]
[this subunit] x2 [PDB; PDB:6crg, PDB:8s0o, PDB:8b5y, PDB:8s0q, PDB:8t6g, PDB:4nwg, PDB:6mda, PDB:8t7q]

Subunit: PTPN11